Bradykinin system, hyperactivated
Key event 1867, AOP-Wiki

Level of organisation: Molecular
Component: process increased vascular permeability (MP:0003070), action increased
Component: process vasodilation (GO:0042311), action increased
Component: process vascular inflammation (MP:0001863), action increased
Upstream events: Fibrinolysis, decreased
Downstream events: Fibrinolysis, decreased; Increased, secretion of proinflammatory mediators; Hyperinflammation
Taxa (evidence): human (high)
Sex: Male, Female

Part of:
- Decreased fibrinolysis and activated bradykinin system leading to hyperinflammation (AOP 392, as molecular initiating event)

How it works:
Background
Bradykinin (BK) plays an important role in the kinin-kallikrein system (KKS) as a regulator of blood pressure and can induce vasodilation, increase blood flow, as well as hypotension. BK is also an important part of the inflammatory process after injury, inducing pain stimulation, and increased vascular permeability. Hyperactivation of the BK system is associated with vasodilation and vascular leakage allowing for infiltration of inflammatory cells.
How the KE works
BK is formed by the proteolytic activity of kallikrein on kininogens. Kininogens are expressed by alveolar cells (alveolar type 1.1, 1/2, 2.2., 2.3, and 2.4 cells). Plasma kallikrein (produced by the pancreas) processes high-molecular weight kininogen (HMWK produced by the liver) into BK, and tissue kallikrein processes low-molecular weight kininogen (LMWK produced by the liver) into Lys-BK. BK and Lys-BK are ligands for the bradykinin receptor B2R on endothelial cells, e.g. in the alveolar capillaries. Carboxypeptidases further process BK and Lys-BK into des-Arg9-BK and Lys-des-Arg9-BK respectively, which are ligands for B1R on endothelial cells, and which are up-regulated under proinflammatory conditions.
Another factor of the BK-system is the SERPING1 gene which encodes for the C1-inhibitor. BK can only be produced when the C1-inhibitor is not in effect, allowing the plasma kallikrein to process HMWK into BK.
ACE and ACE2, e.g. present on type II pneumocytes in the alveoli, also play direct roles in the inactivation of the bradykinin system. ACE catalyzes conversion of BK into inactive peptides, while ACE2 inactivates des-Arg9-BK (DABK) and Lys-des-Arg9-BK. Thus, down-regulation of the enzymes leads to activation of the bradykinin system. Furthermore, BK receptor signaling (B1R and B2R) is augmented by the Renin-Angiotensin System (RAS), and increased levels of angiotensin II (AngII) and angiotensin 1-9 (Ang1-9) may indicate activation of the BK system (potentially through resensitization of B2R).
Finally, the coagulation factor XII (F12) is a direct activator of kallikrein, through cleavage of prekallikrein into plasma kallikrein.
Evidence for the KEs perturbation
In COVID-19
In response to SARS-COV-2 infection, BK production increases due to the SERPING1 gene that encodes for the C1-inhibitor being strongly downregulated as a result of infection (10.7554/eLife.59177). Downregulation of ACE2 and upregulation of ACE causes RAS to produce the BK-augmenting peptide Ang1-9 (10.3390/v13010029). The shift of the system towards increased production of BK, increased DABK, and increased B1R/B2R signaling leads to a hyperactive BK system or “storm,” potentially responsible for many COVID-19 symptoms. The BK storm is maintained by several points of inhibition, including suppressed NFkappaB, Vitamin D and its receptor, and the previously mentioned decreased expression of SERPING1. BK overproduction causes blood vessels to burst, leading to the leakage of fluid into the lungs, and hyaluronic acid overproduction causing the lungs to be unable to take in oxygen and expel CO2. This ultimately leads to the severe breathing symptoms of COVID-19 (10.7554/eLife.57555). The BK storm is also known to affect other major organs like the kidneys, cardiac tissue, muscles, and the brain.
In addition, the ACE2 receptor is known to be co-expressed with elements of the kallikrein-kinin (bradykinin) system (10.1038/s41598-020-76488-2).

How it is measured or detected:
Near-patient systems
In human samples (e.g. BAL) the activation of the bradykinin system could potentially be measured on transcriptional level, with focus on activation of KLKB1, KNG1, KLK1 (-15), CPN1, and the BK receptors BDKRB1 and BDKRB2, as well as potential down-regulation of SERPING1. Activation of the RAAS system should also be monitored, specifically on AGT, AGTR1, and AGTR2. Additional indications may be obtained from transcriptional up-regulation of ACE2 (potential result as a compensatory mechanism due to the “high-jacking” by the virus) and down-regulation of ACE (10.7554/eLife.59177).
In vitro systems
Whole human blood model for testing the activation of the kallikrein system (10.1016/j.biomaterials.2015.01.031 , 10.1016/j.nano.2017.12.008 , 10.1080/14686996.2019.1625721 ). The system has initially been applied only to nanomaterials.

References:
1. Garvin et al. A mechanistic model and therapeutic interventions for COVID-19 involving a RAS-mediated bradykinin storm. eLife 2020;9:e59177 DOI: 10.7554/eLife.59177
2. Sidarta-Oliveira, D., Jara, C.P., Ferruzzi, A.J. et al. SARS-CoV-2 receptor is co-expressed with elements of the kinin–kallikrein, renin–angiotensin and coagulation systems in alveolar cells. Sci Rep 10, 19522 (2020). https://doi.org/10.1038/s41598-020-76488-2
3. Bernard et al. Endothelium Infection and Dysregulation by SARS-CoV-2: Evidence and Caveats in COVID-19. Viruses 2021, 13(1), 29; https://doi.org/10.3390/v13010029
4. Veerdonk et al. Kallikrein-kinin blockade in patients with COVID-19 to prevent acute respiratory distress syndrome. eLife 2020;9:e57555 DOI: 10.7554/eLife.57555
5. Carvalho 2021 doi: 10.1016/j.peptides.2020.170428
6. Ekdahl 2019 doi: 10.1080/14686996.2019.1625721
7. Long 2015 doi:10.3109/17435390.2015.1088589
8. Atzatzi-Aguilar 2015 10.1186/s12989-015-0094-4